Pathway figure: Proposed schematic representation showing mechanism of action of carbofuran and its effect on neurogenesis
Paper: Inhibition of the transforming growth factor-β/SMAD cascade mitigates the anti-neurogenic effects of the carbamate pesticide carbofuran. Brashket Seth, et al. J Biol Chem. 2017 Nov 24;292(47):19423-19440. PMC5702680, Figure 8
Candidate Homo sapiens genes, from OCR of the figure and alias matching: TGFB1, TGFB3, SMAD2, SMAD3, SMAD9, CCND1, SMAD5, SMAD6, SMAD7, SMAD4, SMAD1, TGFB2, TGFBR2

Caption: Proposed schematic representation showing mechanism of action of carbofuran and its effect on neurogenesis. On the basis of our experimental studies, we found that carbofuran induces TGF-β/SMAD signaling. Binding of TGF-β ligands with TGF-βRII recruits and phosphorylates TGF-βRI, forming a heterotetrameric complex. Activated TGF-βRI causes phosphorylation of SMAD-2/3, which binds with SMAD-4, forming a complex. This complex translocates to the nucleus, which binds to transcription promoters/co-factors and acts as a transcription factor for the regulation of genes involved in NSC proliferation and differentiation and apoptosis. SMAD-7 acts as inhibitory SMAD, which inhibits the phosphorylation of SMAD-2/3 by binding with TGF-βRI. Carbofuran activates TGF-β/SMAD signaling in neural progenitors due to an elevation in the level of TGF-β1 in the neurogenic niche of the hippocampus. It leads to an increase in phosphorylation of SMAD-2/3 and a decrease in levels of SMAD-7, resulting in up-regulation of the TGF-β pathway. The blockage of the TGF-β/SMAD signaling (through SMAD-3 siRNA and SB431542) reversed carbofuran-mediated inhibition of NSC proliferation, neuronal differentiation, and cognitive deficits.
